Tfcp2 (MGI:MGI:98509)
GO-CAM causal activity model. Organism: Mus musculus.

Annotated activities:
- Tfcp2 acts causally upstream of or within positive regulation of DNA-templated transcription [author statement supported by traceable reference: PMID 11073954]
Other statements:
- Tfcp2 (part of transcription regulator complex) [author statement supported by traceable reference: PMID 11073954]